Text mining of the figure suggests these Homo sapiens genes: SP1, E2F1, MDM2

Caption: Model showing that MDM2 is a central hub in estrogen signaling and works through an Rb-E2F1 pathway to promote proliferation. Breast cancer cells harboring SNP309 have increased binding of the transcription factor Sp1, which causes elevated MDM2 protein levels. Fulvestrant blocks the MDM2 pathway and the Rb-E2F1 pathway.
Paper: Estrogen-activated MDM2 disrupts mammary tissue architecture through a p53-independent pathway. Nandini Kundu, et al. Oncotarget. 2017 Jul 18;8(29):47916-47930. PMC5564615, F7
Pathway figure: Estrogen-activated MDM2 disrupts mammary tissue architecture through a p53-independent pathway
